Operon: aer
Organism: Escherichia coli K-12 MG1655
Source: RegulonDB 14.5
Location: 3217556-3219076, reverse strand
Promoter sequences: the transcription start is the capital letter

Genes in order:
1. aer (b3072): aerotaxis receptor

Transcription units:
- aer, from promoter aerp (sigma28), start -44 from aer, sequence aattgcgatctaaatcaaattaatcggttaaagataaccgcagcggggccgacataaactCtgacaagaagttaacaacca; activated by FNR, CRP-cyclic-AMP. Weak evidence, PMID 21070640, 19843224.
